Copper (part 7 of 14)
Homo sapiens, Comparative Toxicogenomics Database, MeSH D003300

- [Chelating Agents binds to Copper] which results in increased expression of ITGB4 mRNA (PMID 30911355)
- [Chelating Agents binds to Copper] which affects the expression of ITGB5 mRNA (PMID 30911355)
- [Disulfiram binds to Copper] which results in increased expression of ITGB5 mRNA (PMID 24690739)
- [Chelating Agents binds to Copper] which results in decreased expression of ITGB6 mRNA (PMID 30911355)
- [Chelating Agents binds to Copper] which results in decreased expression of ITGB8 mRNA (PMID 30911355)
- [NSC 689534 binds to Copper] which results in decreased expression of ITGB8 mRNA (PMID 20971185)
- [NSC 689534 binds to Copper] which results in decreased expression of ITGBL1 mRNA (PMID 20971185)
- ITIH1 protein binds to Copper (PMID 23896426)
- ITIH2 protein binds to Copper (PMID 23896426)
- ITIH4 protein binds to Copper (PMID 23896426)
- [Chelating Agents binds to Copper] which results in decreased expression of ITPR1 mRNA (PMID 30911355)
- [Chelating Agents binds to Copper] which results in increased expression of ITPR2 mRNA (PMID 30911355)
- [Chelating Agents binds to Copper] which results in increased expression of ITPR3 mRNA (PMID 30911355)
- [Chelating Agents binds to Copper] which results in decreased expression of JADE2 mRNA (PMID 31162603)
- [Disulfiram binds to Copper] which results in increased expression of JAG2 mRNA (PMID 24690739)
- [NSC 689534 binds to Copper] which results in decreased expression of JAG2 mRNA (PMID 20971185)
- [Chelating Agents binds to Copper] which results in increased expression of JAK1 mRNA (PMID 30911355)
- [Chelating Agents binds to Copper] which results in increased expression of JAK2 mRNA (PMID 30911355)
- [Chelating Agents binds to Copper] which results in decreased expression of JAK3 mRNA (PMID 30911355)
- [NSC 689534 binds to Copper] which results in decreased expression of JAKMIP1 mRNA (PMID 20971185)
- [NSC 689534 binds to Copper] which results in decreased expression of JCAD mRNA (PMID 20971185)
- [NSC 689534 binds to Copper] which results in increased expression of JDP2 mRNA (PMID 20971185)
- [NSC 689534 binds to Copper] which results in decreased expression of JMJD4 mRNA (PMID 20971185)
- [NSC 689534 binds to Copper] which results in increased expression of JMY mRNA (PMID 20971185)
- [NSC 689534 binds to Copper] which results in decreased expression of JPH1 mRNA (PMID 20971185)
- [NSC 689534 binds to Copper] which results in decreased expression of JPT2 mRNA (PMID 20971185)
- [Disulfiram binds to Copper] which results in decreased expression of JSRP1 mRNA (PMID 24690739)
- Acetylcysteine inhibits the reaction [[Copper co-treated with Disulfiram] results in increased phosphorylation of JUN protein] (PMID 23033007)
- [Chelating Agents binds to Copper] which results in increased expression of JUN mRNA (PMID 30911355)
- [Copper co-treated with Disulfiram co-treated with Gemcitabine] results in increased expression of and results in increased phosphorylation of JUN protein (PMID 23033007)
- [Copper co-treated with Disulfiram] results in increased expression of and results in increased phosphorylation of JUN protein (PMID 23033007)
- [NSC 689534 binds to Copper] which results in increased expression of JUN mRNA (PMID 20971185)
- [Organoselenium Compounds binds to Copper] which results in increased expression of JUN mRNA (PMID 25167922)
- pyrazolanthrone inhibits the reaction [[Disulfiram co-treated with Copper co-treated with Doxorubicin] results in increased phosphorylation of and results in increased expression of JUN protein] (PMID 21911303)
- [Organoselenium Compounds binds to Copper] which results in increased expression of JUNB mRNA (PMID 25167922)
- [Chelating Agents binds to Copper] which results in increased expression of JUND mRNA (PMID 30911355)
- [Chelating Agents binds to Copper] which results in increased expression of JUP mRNA (PMID 30911355)
- [Chelating Agents binds to Copper] which results in decreased expression of KATNB1 mRNA (PMID 31162603)
- [NSC 689534 binds to Copper] which results in decreased expression of KATNB1 mRNA (PMID 20971185)
- [NSC 689534 binds to Copper] which results in decreased expression of KAZALD1 mRNA (PMID 20971185)
- [NSC 689534 binds to Copper] which results in increased expression of KBTBD8 mRNA (PMID 20971185)
- [Disulfiram binds to Copper] which results in increased expression of KCNG1 mRNA (PMID 24690739)
- [NSC 689534 binds to Copper] which results in decreased expression of KCNG3 mRNA (PMID 20971185)
- [Thiosemicarbazones binds to Copper] which results in increased expression of KCNH6 protein (PMID 20931265)
- [NSC 689534 binds to Copper] which results in increased expression of KCNIP4 mRNA (PMID 20971185)
- [NSC 689534 binds to Copper] which results in decreased expression of KCNJ6 mRNA (PMID 20971185)
- [NSC 689534 binds to Copper] which results in decreased expression of KCNK2 mRNA (PMID 20971185)
- [NSC 689534 binds to Copper] which results in decreased expression of KCNMB4 mRNA (PMID 20971185)
- [NSC 689534 binds to Copper] which results in decreased expression of KCNN4 mRNA (PMID 20971185)
- [NSC 689534 binds to Copper] which results in decreased expression of KCNT2 mRNA (PMID 20971185)
- [NSC 689534 binds to Copper] which results in decreased expression of KCTD12 mRNA (PMID 20971185)
- [NSC 689534 binds to Copper] which results in decreased expression of KCTD14 mRNA (PMID 20971185)
- [NSC 689534 binds to Copper] which results in decreased expression of KDM1A mRNA (PMID 20971185)
- [NSC 689534 binds to Copper] which results in decreased expression of KDM2B mRNA (PMID 20971185)
- [NSC 689534 binds to Copper] which results in increased expression of KDM3A mRNA (PMID 20971185)
- [NSC 689534 binds to Copper] which results in increased expression of KDM7A mRNA (PMID 20971185)
- [Chelating Agents binds to Copper] which affects the expression of KEAP1 mRNA (PMID 30911355)
- [Chelating Agents binds to Copper] which results in increased expression of KEAP1 mRNA (PMID 30911355)
- [NSC 689534 binds to Copper] which results in decreased expression of KHDC1L mRNA (PMID 20971185)
- [Disulfiram binds to Copper] which results in decreased expression of KHDRBS3 mRNA (PMID 24690739)
- [NSC 689534 binds to Copper] which results in decreased expression of KIAA1586 mRNA (PMID 20971185)
- [NSC 689534 binds to Copper] which results in decreased expression of KIF11 mRNA (PMID 20971185)
- [NSC 689534 binds to Copper] which results in decreased expression of KIF15 mRNA (PMID 20971185)
- [NSC 689534 binds to Copper] which results in decreased expression of KIF18B mRNA (PMID 20971185)
- [NSC 689534 binds to Copper] which results in decreased expression of KIF20A mRNA (PMID 20971185)
- [NSC 689534 binds to Copper] which results in decreased expression of KIF23 mRNA (PMID 20971185)
- [NSC 689534 binds to Copper] which results in decreased expression of KIF2C mRNA (PMID 20971185)
- [NSC 689534 binds to Copper] which results in decreased expression of KIF4A mRNA (PMID 20971185)
- [NSC 689534 binds to Copper] which results in decreased expression of KIF5C mRNA (PMID 20971185)
- [NSC 689534 binds to Copper] which results in decreased expression of KIF9 mRNA (PMID 20971185)
- [NSC 689534 binds to Copper] which results in decreased expression of KIFC1 mRNA (PMID 20971185)
- [Chelating Agents binds to Copper] which results in decreased expression of KIT mRNA (PMID 30911355, 31162603)
- [Chelating Agents binds to Copper] which results in increased expression of KITLG mRNA (PMID 30911355)
- [Disulfiram binds to Copper] which results in decreased expression of KLF10 mRNA (PMID 24690739)
- [NSC 689534 binds to Copper] which results in increased expression of KLF7 mRNA (PMID 20971185)
- [NSC 689534 binds to Copper] which results in increased expression of KLHDC7B mRNA (PMID 20971185)
- [NSC 689534 binds to Copper] which results in decreased expression of KLHL13 mRNA (PMID 20971185)
- [NSC 689534 binds to Copper] which results in increased expression of KLHL20 mRNA (PMID 20971185)
- [Disulfiram binds to Copper] which results in increased expression of KLHL22 mRNA (PMID 24690739)
- [NSC 689534 binds to Copper] which results in increased expression of KLHL24 mRNA (PMID 20971185)
- [NSC 689534 binds to Copper] which results in increased expression of KLHL28 mRNA (PMID 20971185)
- [NSC 689534 binds to Copper] which results in increased expression of KLHL4 mRNA (PMID 20971185)
- [Disulfiram binds to Copper] which results in increased expression of KLHL5 mRNA (PMID 24690739)
- [NSC 689534 binds to Copper] which results in increased expression of KLHL9 mRNA (PMID 20971185)
- [triazacyclononane analog co-treated with Copper] binds to KLRB1 protein (PMID 21429825)
- [NSC 689534 binds to Copper] which results in increased expression of KMT5B mRNA (PMID 20971185)
- KNG1 protein binds to Copper (PMID 23896426)
- [Chelating Agents binds to Copper] which results in increased expression of KRAS mRNA (PMID 30911355)
- KRT1 protein binds to Copper (PMID 23896426)
- KRT10 protein binds to Copper (PMID 23896426)
- KRT2 protein binds to Copper (PMID 23896426)
- [NSC 689534 binds to Copper] which results in increased expression of KRT34 mRNA (PMID 20971185)
- [NSC 689534 binds to Copper] which results in increased expression of KRT7 mRNA (PMID 20971185)
- [Disulfiram binds to Copper] which results in decreased expression of KRT75 mRNA (PMID 24690739)
- [NSC 689534 binds to Copper] which results in increased expression of KRT75 mRNA (PMID 20971185)
- KRT8 protein binds to Copper (PMID 14534351)
- [NSC 689534 binds to Copper] which results in increased expression of KRT80 mRNA (PMID 20971185)
- [NSC 689534 binds to Copper] which results in increased expression of KRT81 mRNA (PMID 20971185)
- KRT9 protein binds to Copper (PMID 23896426)
- [NSC 689534 binds to Copper] which results in increased expression of KYNU mRNA (PMID 20971185)
- [NSC 689534 binds to Copper] which results in increased expression of L1CAM mRNA (PMID 20971185)
- [NSC 689534 binds to Copper] which results in increased expression of LACC1 mRNA (PMID 20971185)
- [Chelating Agents binds to Copper] which results in increased expression of LAMA1 mRNA (PMID 30911355)
- [Chelating Agents binds to Copper] which results in increased expression of LAMA3 mRNA (PMID 30911355)
- [Chelating Agents binds to Copper] which results in decreased expression of LAMA5 mRNA (PMID 30911355)
- [Chelating Agents binds to Copper] which results in decreased expression of LAMB1 mRNA (PMID 30911355)
- [Chelating Agents binds to Copper] which results in decreased expression of LAMB2 mRNA (PMID 30911355)
- [Chelating Agents binds to Copper] which results in increased expression of LAMB3 mRNA (PMID 30911355)
- [NSC 689534 binds to Copper] which results in increased expression of LAMB3 mRNA (PMID 20971185)
- [Thiosemicarbazones binds to Copper] which results in increased expression of LAMB3 protein (PMID 20931265)
- [Chelating Agents binds to Copper] which results in increased expression of LAMC1 mRNA (PMID 30911355)
- [Disulfiram binds to Copper] which results in increased expression of LAMC1 mRNA (PMID 24690739)
- [Chelating Agents binds to Copper] which results in increased expression of LAMC2 mRNA (PMID 30911355)
- [NSC 689534 binds to Copper] which results in increased expression of LAMC2 mRNA (PMID 20971185)
- [Chelating Agents binds to Copper] which results in decreased expression of LAMC3 mRNA (PMID 30911355)
- [Thiosemicarbazones binds to Copper] which results in decreased expression of LAMP1 protein (PMID 20931265)
- [NSC 689534 binds to Copper] which results in increased expression of LAMP2 mRNA (PMID 20971185)
- [NSC 689534 binds to Copper] which results in increased expression of LAMP3 mRNA (PMID 20971185)
- [Chelating Agents binds to Copper] which results in increased expression of LAMTOR3 mRNA (PMID 30911355)
- [Disulfiram binds to Copper] which results in decreased expression of LAMTOR3 mRNA (PMID 24690739)
- [NSC 689534 binds to Copper] which results in increased expression of LAMTOR3 mRNA (PMID 20971185)
- [NSC 689534 binds to Copper] which results in decreased expression of LAPTM4B mRNA (PMID 20971185)
- [NSC 689534 binds to Copper] which results in increased expression of LARP6 mRNA (PMID 20971185)
- [NSC 689534 binds to Copper] which results in decreased expression of LARS2 mRNA (PMID 20971185)
- [NSC 689534 binds to Copper] which results in increased expression of LATS2 mRNA (PMID 20971185)
- [NSC 689534 binds to Copper] which results in increased expression of LCN2 mRNA (PMID 20971185)
- MT1 affects the reaction [Copper results in increased expression of LDAF1 mRNA] (PMID 16629173)
- MT2 affects the reaction [Copper results in increased expression of LDAF1 mRNA] (PMID 16629173)
- LDHA protein binds to Copper (PMID 15359738)
- [Disulfiram binds to Copper] which results in increased expression of LEMD2 mRNA (PMID 24690739)
- [NSC 689534 binds to Copper] which results in decreased expression of LFNG mRNA (PMID 20971185)
- [NSC 689534 binds to Copper] which results in increased expression of LGALS8 mRNA (PMID 20971185)
- [NSC 689534 binds to Copper] which results in decreased expression of LGR5 mRNA (PMID 20971185)
- [NSC 689534 binds to Copper] which results in increased expression of LHFPL6 mRNA (PMID 20971185)
- [NSC 689534 binds to Copper] which results in decreased expression of LIG1 mRNA (PMID 20971185)
- [NSC 689534 binds to Copper] which results in increased expression of LIMA1 mRNA (PMID 20971185)
- [Disulfiram binds to Copper] which results in increased expression of LIMCH1 mRNA (PMID 24690739)
- [NSC 689534 binds to Copper] which results in decreased expression of LIMCH1 mRNA (PMID 20971185)
- [NSC 689534 binds to Copper] which results in decreased expression of LINC00261 mRNA (PMID 20971185)
- [NSC 689534 binds to Copper] which results in increased expression of LINC00304 mRNA (PMID 20971185)
- [NSC 689534 binds to Copper] which results in increased expression of LINC00520 mRNA (PMID 20971185)
- [Disulfiram binds to Copper] which results in decreased expression of LINC01554 mRNA (PMID 24690739)
- [Disulfiram binds to Copper] which results in decreased expression of LIPT1 mRNA (PMID 24690739)
- [NSC 689534 binds to Copper] which results in decreased expression of LMBR1 mRNA (PMID 20971185)
- [Disulfiram binds to Copper] which results in decreased expression of LMCD1 mRNA (PMID 24690739)
- [Chelating Agents binds to Copper] which results in increased expression of LMNA mRNA (PMID 30911355)
- [Chelating Agents binds to Copper] which results in decreased expression of LMNB1 mRNA (PMID 30911355)
- [NSC 689534 binds to Copper] which results in decreased expression of LMNB1 mRNA (PMID 20971185)
- [Chelating Agents binds to Copper] which results in decreased expression of LMNB2 mRNA (PMID 30911355)
- [NSC 689534 binds to Copper] which results in decreased expression of LMNB2 mRNA (PMID 20971185)
- [Disulfiram binds to Copper] which results in decreased expression of LMTK2 mRNA (PMID 24690739)
- [Disulfiram binds to Copper] which results in decreased expression of LORICRIN mRNA (PMID 24690739)
- [Copper results in increased oxidation of LPA protein] which results in decreased secretion of PLAT protein (PMID 11681624)
- [Copper results in increased oxidation of LPA protein] which results in increased secretion of SERPINE1 protein (PMID 11681624)
- [Chelating Agents binds to Copper] which results in increased expression of LPAR2 mRNA (PMID 30911355)
- [Chelating Agents binds to Copper] which results in increased expression of LPAR5 mRNA (PMID 30911355)
- [NSC 689534 binds to Copper] which results in decreased expression of LPAR6 mRNA (PMID 20971185)
- [NSC 689534 binds to Copper] which results in increased expression of LPP mRNA (PMID 20971185)
- [NSC 689534 binds to Copper] which results in increased expression of LPXN mRNA (PMID 20971185)
- [NSC 689534 binds to Copper] which results in decreased expression of LRATD1 mRNA (PMID 20971185)
- [Disulfiram binds to Copper] which results in increased expression of LRATD2 mRNA (PMID 24690739)
- LRG1 protein binds to Copper (PMID 23896426)
- [NSC 689534 binds to Copper] which results in decreased expression of LRIG3 mRNA (PMID 20971185)
- [Copper results in increased expression of MIR200B] which results in decreased expression of LRP1 mRNA (PMID 30923833)
- [Copper results in increased expression of MIR200C] which results in decreased expression of LRP1 mRNA (PMID 30923833)
- [Copper results in increased expression of MIR205] which results in decreased expression of LRP1 mRNA (PMID 30923833)
- [Chelating Agents binds to Copper] which results in increased expression of LRP5 mRNA (PMID 30911355)
- [Disulfiram binds to Copper] which results in increased expression of LRP8 mRNA (PMID 24690739)
- [NSC 689534 binds to Copper] which results in decreased expression of LRP8 mRNA (PMID 20971185)
- [NSC 689534 binds to Copper] which results in decreased expression of LRRC20 mRNA (PMID 20971185)
- [NSC 689534 binds to Copper] which results in decreased expression of LRRC34 mRNA (PMID 20971185)
- [NSC 689534 binds to Copper] which results in decreased expression of LRRC45 mRNA (PMID 20971185)
- [NSC 689534 binds to Copper] which results in increased expression of LRRC49 mRNA (PMID 20971185)
- [Disulfiram binds to Copper] which results in decreased expression of LSMEM1 mRNA (PMID 24690739)
- [NSC 689534 binds to Copper] which results in decreased expression of LSS mRNA (PMID 20971185)
- [Disulfiram binds to Copper] which results in increased expression of LTB4R mRNA (PMID 24690739)
- [NSC 689534 binds to Copper] which results in increased expression of LTBP2 mRNA (PMID 20971185)
- [Chelating Agents binds to Copper] which results in decreased expression of LTBR mRNA (PMID 30911355)
- LUM protein binds to Copper (PMID 23896426)
- [NSC 689534 binds to Copper] which results in increased expression of LURAP1L mRNA (PMID 20971185)
- [NSC 689534 binds to Copper] which results in decreased expression of LY6E mRNA (PMID 20971185)
- [NSC 689534 binds to Copper] which results in increased expression of LY96 mRNA (PMID 20971185)
- LYAR protein binds to Copper (PMID 15359738)
- [NSC 689534 binds to Copper] which results in decreased expression of LYAR mRNA (PMID 20971185)
- [Chelating Agents binds to Copper] which results in increased expression of LYN mRNA (PMID 30911355)
- [NSC 689534 binds to Copper] which results in increased expression of LYSMD3 mRNA (PMID 20971185)
- [Disulfiram binds to Copper] which results in increased expression of MACF1 mRNA (PMID 24690739)
- [NSC 689534 binds to Copper] which results in decreased expression of MACROH2A2 mRNA (PMID 20971185)
- [Disulfiram binds to Copper] which results in decreased expression of MAD2L1BP mRNA (PMID 24690739)
- [Chelating Agents binds to Copper] which affects the expression of MAD2L2 mRNA (PMID 30911355)
- [Chelating Agents binds to Copper] which results in increased expression of MAFB mRNA (PMID 31162603)
- [Disulfiram binds to Copper] which results in decreased expression of MAFB mRNA (PMID 24690739)
- [NSC 689534 binds to Copper] which results in increased expression of MAFF mRNA (PMID 20971185)
- [Organoselenium Compounds binds to Copper] which results in increased expression of MAFF mRNA (PMID 25167922)
- [NSC 689534 binds to Copper] which results in increased expression of MAFG mRNA (PMID 20971185)
- [Organoselenium Compounds binds to Copper] which results in increased expression of MAFG mRNA (PMID 25167922)
- [NSC 689534 binds to Copper] which results in decreased expression of MAGEE1 mRNA (PMID 20971185)
- [Disulfiram binds to Copper] which results in decreased expression of MAGOH mRNA (PMID 24690739)
- [NSC 689534 binds to Copper] which results in decreased expression of MAGOHB mRNA (PMID 20971185)
- [NSC 689534 binds to Copper] which results in increased expression of MALAT1 mRNA (PMID 20971185)
- [Chelating Agents binds to Copper] which results in increased expression of MALT1 mRNA (PMID 30911355)
- [NSC 689534 binds to Copper] which results in decreased expression of MAML2 mRNA (PMID 20971185)
- [Disulfiram binds to Copper] which results in increased expression of MAN1B1 mRNA (PMID 24690739)
- [Disulfiram binds to Copper] which results in decreased expression of MAOA mRNA (PMID 24690739)
- [NSC 689534 binds to Copper] which results in increased expression of MAP1B mRNA (PMID 20971185)
- Copper promotes the reaction [di-2-pyridylketone-4,4-dimethyl-3-thiosemicarbazone results in increased expression of MAP1LC3B protein] (PMID 25301941)
- [Disulfiram binds to Copper] which results in decreased expression of MAP1LC3B mRNA (PMID 24690739)
- [NSC 689534 binds to Copper] which results in increased expression of MAP1LC3B mRNA (PMID 20971185)
- [NSC 689534 binds to Copper] which results in increased expression of MAP2 mRNA (PMID 20971185)
- [Chelating Agents binds to Copper] which results in increased expression of MAP2K1 mRNA (PMID 30911355)
- [Chelating Agents binds to Copper] which affects the expression of MAP2K2 mRNA (PMID 30911355)
- [Chelating Agents binds to Copper] which results in increased expression of MAP2K3 mRNA (PMID 30911355)
- [Disulfiram binds to Copper] which results in decreased expression of MAP2K3 mRNA (PMID 24690739)
- [Chelating Agents binds to Copper] which results in increased expression of MAP2K4 mRNA (PMID 30911355)
- [Chelating Agents binds to Copper] which results in increased expression of MAP2K5 mRNA (PMID 30911355)
- [Chelating Agents binds to Copper] which results in decreased expression of MAP2K6 mRNA (PMID 30911355)
- [NSC 689534 binds to Copper] which results in decreased expression of MAP2K6 mRNA (PMID 20971185)
- [Organoselenium Compounds binds to Copper] which results in decreased expression of MAP2K6 mRNA (PMID 25167922)
- [Chelating Agents binds to Copper] which results in increased expression of MAP2K7 mRNA (PMID 30911355)
- [Chelating Agents binds to Copper] which results in increased expression of MAP3K1 mRNA (PMID 30911355)
- [Chelating Agents binds to Copper] which results in decreased expression of MAP3K11 mRNA (PMID 30911355)
- [Disulfiram binds to Copper] which results in decreased expression of MAP3K13 mRNA (PMID 24690739)
- [Chelating Agents binds to Copper] which results in increased expression of MAP3K14 mRNA (PMID 30911355)
- [Chelating Agents binds to Copper] which results in increased expression of MAP3K2 mRNA (PMID 30911355)
- [Disulfiram binds to Copper] which results in increased expression of MAP3K20 mRNA (PMID 24690739)
- [Chelating Agents binds to Copper] which results in increased expression of MAP3K3 mRNA (PMID 30911355)
- [Chelating Agents binds to Copper] which results in increased expression of MAP3K4 mRNA (PMID 30911355)
- [Chelating Agents binds to Copper] which results in decreased expression of MAP3K5 mRNA (PMID 30911355)
- [NSC 689534 binds to Copper] which results in decreased expression of MAP3K5 mRNA (PMID 20971185)
- [Chelating Agents binds to Copper] which results in decreased expression of MAP3K6 mRNA (PMID 30911355)
- [Chelating Agents binds to Copper] which results in increased expression of MAP3K8 mRNA (PMID 30911355)
- [Chelating Agents binds to Copper] which results in decreased expression of MAP4K2 mRNA (PMID 30911355)
- [Chelating Agents binds to Copper] which results in increased expression of MAP4K3 mRNA (PMID 30911355)
- [Chelating Agents binds to Copper] which results in increased expression of MAP4K4 mRNA (PMID 30911355)
- [NSC 689534 binds to Copper] which results in decreased expression of MAP6D1 mRNA (PMID 20971185)
- 2-(2-amino-3-methoxyphenyl)-4H-1-benzopyran-4-one inhibits the reaction [[Clioquinol co-treated with Copper] results in increased phosphorylation of MAPK1 protein] (PMID 16648635)
- 2-(2-amino-3-methoxyphenyl)-4H-1-benzopyran-4-one inhibits the reaction [Copper results in increased phosphorylation of MAPK1 protein] (PMID 15880691)
- 4-((3-bromophenyl)amino)-6,7-dimethoxyquinazoline inhibits the reaction [[Clioquinol binds to Copper] which results in increased phosphorylation of MAPK1 protein] (PMID 18346929)
- AG 1879 inhibits the reaction [[Clioquinol binds to Copper] which results in increased phosphorylation of and results in increased activity of MAPK1 protein] (PMID 18346929)
- [Chelating Agents binds to Copper] which results in decreased phosphorylation of MAPK1 protein (PMID 30911355)
- [Chelating Agents binds to Copper] which results in increased expression of MAPK1 mRNA (PMID 30911355)
- [Clioquinol binds to Copper] which results in increased phosphorylation of MAPK1 protein (PMID 18346929)
- [Clioquinol co-treated with Copper] results in increased phosphorylation of MAPK1 protein (PMID 16648635)
- [Copper co-treated with Disulfiram co-treated with Gemcitabine] results in increased phosphorylation of MAPK1 protein (PMID 23033007)
- [Copper co-treated with Disulfiram] results in increased phosphorylation of MAPK1 protein (PMID 23033007)
- [Thiosemicarbazones binds to Copper] which results in increased phosphorylation of MAPK1 protein (PMID 20931265)
- TP53 protein inhibits the reaction [Copper results in increased phosphorylation of MAPK1 protein] (PMID 15880691)
- [Chelating Agents binds to Copper] which results in decreased expression of MAPK12 mRNA (PMID 30911355)
- [NSC 689534 binds to Copper] which results in decreased expression of MAPK12 mRNA (PMID 20971185)
- [Organoselenium Compounds binds to Copper] which results in increased expression of MAPK15 mRNA (PMID 25167922)
- 2-(2-amino-3-methoxyphenyl)-4H-1-benzopyran-4-one inhibits the reaction [[Clioquinol binds to Copper] which results in increased phosphorylation of MAPK3 protein] (PMID 18346929)
- 2-(2-amino-3-methoxyphenyl)-4H-1-benzopyran-4-one inhibits the reaction [[Clioquinol co-treated with Copper] results in increased phosphorylation of MAPK3 protein] (PMID 16648635)
- 2-(2-amino-3-methoxyphenyl)-4H-1-benzopyran-4-one inhibits the reaction [Copper results in increased phosphorylation of MAPK3 protein] (PMID 15880691)
- 4-((3-bromophenyl)amino)-6,7-dimethoxyquinazoline inhibits the reaction [[Clioquinol binds to Copper] which results in increased phosphorylation of MAPK3 protein] (PMID 18346929)
- AG 1879 inhibits the reaction [[Clioquinol binds to Copper] which results in increased phosphorylation of and results in increased activity of MAPK3 protein] (PMID 18346929)
- [Chelating Agents binds to Copper] which results in decreased expression of MAPK3 mRNA (PMID 30911355)
- [Chelating Agents binds to Copper] which results in decreased phosphorylation of MAPK3 protein (PMID 30911355)
- [Clioquinol binds to Copper] which results in increased phosphorylation of MAPK3 protein (PMID 18346929)
- [Clioquinol co-treated with Copper] results in increased phosphorylation of MAPK3 protein (PMID 16648635)
- [Copper co-treated with Disulfiram co-treated with Gemcitabine] results in increased phosphorylation of MAPK3 protein (PMID 23033007)
- [Copper co-treated with Disulfiram] results in increased phosphorylation of MAPK3 protein (PMID 23033007)
- [Thiosemicarbazones binds to Copper] which results in increased phosphorylation of MAPK3 protein (PMID 20931265)
- TP53 protein inhibits the reaction [Copper results in increased phosphorylation of MAPK3 protein] (PMID 15880691)
- [Chelating Agents binds to Copper] which results in increased expression of MAPK7 mRNA (PMID 30911355)
- [Chelating Agents binds to Copper] which results in increased expression of MAPK8 mRNA (PMID 30911355)
- [Clioquinol co-treated with Copper] results in increased phosphorylation of MAPK8 protein (PMID 16648635)
- [Disulfiram binds to Copper] which results in increased phosphorylation of MAPK8 protein (PMID 24690739)
- pyrazolanthrone inhibits the reaction [[Clioquinol co-treated with Copper] results in increased phosphorylation of MAPK8 protein] (PMID 16648635)
- [Chelating Agents binds to Copper] which results in decreased expression of MAPK8IP2 mRNA (PMID 30911355, 31162603)
- [Chelating Agents binds to Copper] which results in decreased expression of MAPK8IP3 mRNA (PMID 30911355)
- [Disulfiram binds to Copper] which results in increased phosphorylation of MAPK9 protein (PMID 24690739)
- [Chelating Agents binds to Copper] which results in decreased expression of MAPKAPK3 mRNA (PMID 30911355)
- [Chelating Agents binds to Copper] which results in increased expression of MAPKAPK5 mRNA (PMID 30911355)
- [Disulfiram binds to Copper] which results in decreased expression of MAPRE2 mRNA (PMID 24690739)
- [Thiosemicarbazones binds to Copper] which results in increased expression of MAPRE3 protein (PMID 20931265)
- [Copper binds to Thiosemicarbazones analog] which results in decreased phosphorylation of MAPT protein (PMID 19122148)
